Receptor: IL36RN
Organism: Homo sapiens
Protein name: Interleukin-36 receptor antagonist protein

Ligands in cell-cell communication lists:
1. IL36A (Interleukin-36 alpha): listed by CellTalkDB, LRdb, OmniPath ligrecextra; PMID 29180446
2. IL36B (Interleukin-36 beta): listed by CellTalkDB, LRdb, OmniPath ligrecextra; PMID 25673295
3. IL36G (Interleukin-36 gamma): listed by CellTalkDB, LRdb, OmniPath ligrecextra; PMID 25673295